Curated chemical-gene interactions, Comparative Toxicogenomics Database
Organism: Homo sapiens

The compound results in decreased expression of protein:
- GPX4, HMOX1, NFE2L2, NQO1, SLC7A11 (PMID 37020356)

The compound results in decreased activity of protein:
- ABCC1 (PMID 15670588)
- CYP19A1 (PMID 38403145)
- GSTP1 (PMID 15041478)
- TBK1 (PMID 19426678)

The compound results in increased expression of protein:
- HMOX1, NFE2L2 (PMID 16799064)
- CYCS (PMID 37020356)

The compound results in decreased phosphorylation of protein:
- NFE2L2 (PMID 37020356)

The compound results in increased cleavage of protein:
- TMPRSS2 (PMID 38445457)

Interactions in context:
- [ABCB1 protein results in decreased susceptibility to Doxorubicin] affects the reaction [the compound inhibits the reaction [Tetradecanoylphorbol Acetate results in increased expression of VEGFA mRNA]] (PMID 20438634)
- the compound inhibits the reaction [[ABCB1 protein results in decreased susceptibility to Doxorubicin] promotes the reaction [Tetradecanoylphorbol Acetate results in increased expression of ABCB1 mRNA]] (PMID 20438634, 20438634)
- the compound inhibits the reaction [Tetradecanoylphorbol Acetate results in increased expression of BCL2A1 mRNA] (PMID 20438634)
- the compound inhibits the reaction [Tetradecanoylphorbol Acetate results in increased expression of CCL2 mRNA] (PMID 20438634)
- the compound inhibits the reaction [Tetradecanoylphorbol Acetate results in increased expression of CCND1 mRNA] (PMID 20438634)
- the compound inhibits the reaction [Tetradecanoylphorbol Acetate results in increased expression of CXCL8 mRNA] (PMID 20438634)
- bardoxolone methyl inhibits the reaction [the compound results in decreased expression of HMOX1 protein] (PMID 37020356)
- the compound inhibits the reaction [Tetradecanoylphorbol Acetate results in increased expression of IL6 mRNA] (PMID 20438634)
- bardoxolone methyl inhibits the reaction [the compound results in decreased phosphorylation of NFE2L2 protein] (PMID 37020356)
- the compound inhibits the reaction [Tetradecanoylphorbol Acetate results in increased degradation of NFKBIA protein] (PMID 20438634)
- bardoxolone methyl inhibits the reaction [the compound results in decreased expression of NQO1 protein] (PMID 37020356)
- the compound inhibits the reaction [Tetradecanoylphorbol Acetate results in increased phosphorylation of RELA protein] (PMID 20438634)
- the compound inhibits the reaction [Tetradecanoylphorbol Acetate results in increased expression of TNFAIP3 mRNA] (PMID 20438634)
- the compound affects the reaction [Tetradecanoylphorbol Acetate results in increased expression of VEGFA mRNA] (PMID 20438634)

Effects on cell and tissue processes:
- the compound results in increased apoptotic process, in K562 Cells (PMID 20438634)
- the compound results in increased apoptotic process, in Ovary, Cell Line, Tumor (PMID 37020356)
- the compound results in decreased cell population proliferation, in Ovary, Cell Line, Tumor (PMID 37020356)
- erastin promotes the reaction [[the compound affects cellular iron ion homeostasis] which results in increased abundance of Iron], in Ovary, Cell Line, Tumor, Mitochondria (PMID 37020356)
- the compound affects cellular iron ion homeostasis, in Ovary, Cell Line, Tumor, Mitochondria (PMID 37020356)
- [the compound affects cellular iron ion homeostasis] which results in increased abundance of Iron, in Ovary, Cell Line, Tumor, Mitochondria (PMID 37020356)
- ferrostatin-1 inhibits the reaction [[the compound affects cellular iron ion homeostasis] which results in increased abundance of Iron], in Ovary, Cell Line, Tumor, Mitochondria (PMID 37020356)
- bardoxolone methyl inhibits the reaction [the compound results in decreased cellular metabolic process], in Ovary, Cell Line, Tumor (PMID 37020356)
- the compound results in decreased cellular metabolic process, in Ovary, Cell Line, Tumor (PMID 37020356)
- the compound inhibits the reaction [[Tetradecanoylphorbol Acetate co-treated with RELA protein co-treated with NFKB1 protein] results in increased DNA binding], in K562 Cells (PMID 20438634)
- the compound inhibits the reaction [[Tetradecanoylphorbol Acetate co-treated with RELA protein co-treated with RELA protein] results in increased DNA binding], in K562 Cells (PMID 20438634)
- the compound inhibits the reaction [[Tetradecanoylphorbol Acetate results in increased activity of NFE2L2 protein] which results in increased DNA binding], in K562 Cells (PMID 20438634)
- the compound results in increased ferroptosis, in Ovary, Cell Line, Tumor, Mitochondria (PMID 37020356)
- the compound affects glutathione metabolic process, in Ovary, Cell Line, Tumor (PMID 37020356)
- [the compound affects glutathione metabolic process] which results in decreased abundance of Glutathione, in Ovary, Cell Line, Tumor (PMID 37020356)
- bardoxolone methyl inhibits the reaction [[the compound results in increased lipid oxidation] which results in increased abundance of Malondialdehyde], in Ovary, Cell Line, Tumor (PMID 37020356)
- the compound results in increased lipid oxidation, in Ovary, Cell Line, Tumor (PMID 37020356)
- [the compound results in increased lipid oxidation] which results in increased abundance of Malondialdehyde, in Ovary, Cell Line, Tumor (PMID 37020356)
- [the compound affects regulation of mitochondrial membrane potential] which results in increased membrane depolarization, in Ovary, Cell Line, Tumor, Mitochondria (PMID 37020356)
- the compound results in increased membrane depolarization, in Ovary, Cell Line, Tumor, Mitochondria (PMID 37020356)
- the compound results in increased negative regulation of cell population proliferation, in Breast, Cell Line, Tumor (PMID 38445457)
- the compound inhibits the reaction [Caffeine results in increased proton export across plasma membrane], in Stomach, Cell Line, Tumor (PMID 28525714)
- the compound affects reactive oxygen species metabolic process, in Ovary, Cell Line, Tumor (PMID 37020356)
- [the compound affects reactive oxygen species metabolic process] which results in increased abundance of Reactive Oxygen Species, in Ovary, Cell Line, Tumor (PMID 37020356)
- the compound affects regulation of mitochondrial membrane potential, in Ovary, Cell Line, Tumor, Mitochondria (PMID 37020356)

Compound: eriodictyol (MeSH C007619)
